Organism: Bos taurus
Type: enzyme
General function: Translation, ribosomal structure and biogenesis

Associated metabolites:
Heparin

Protein: CCDC80 protein (gene CCDC80, UniProt A5PKA3, BMDBP01389)